Relations of Homo sapiens GLO1 in Comparative Toxicogenomics Database, through Pathway Commons
Gene-to-gene relations here were derived automatically, often by joining two papers through a shared chemical. They need not mean that one gene acts on the other.

GLO1 changes the state of AGER [PMID 19833897]; HMGB1 [PMID 19833897]; HSPB1 [PMID 20093988]; JUN [PMID 19833897]; RELA [PMID 19833897]; S100A12 [PMID 19833897]; S100A8 [PMID 19833897].
GLO1 controls expression of AGER [PMID 19833897]; HMGB1 [PMID 19833897]; S100A12 [PMID 19833897]; S100A8 [PMID 19833897].
GLO1 has its expression controlled by FGF2 [PMID 37664457]; NAT10 [PMID 35877022]; NFE2L2 [PMID 22917016]; SOD2 [PMID 19833897]; UCP1 [PMID 19833897].
GLO1 has its state changed by AQP7 [PMID 11972053, 32406909]; AQP9 [PMID 11972053, 19341753, 32406909]; AS3MT [PMID 28537708, 32406909]; CTSL [PMID 23968587, 32406909]; GSTO1 [PMID 16930657, 32406909]; OGA; PNP [PMID 12928150, 19248796, 32406909]; SLCO1B1 [PMID 16479312, 32406909].
GLO1 is affected by (+)-trans-(S)-allethrin [PMID 32097678]; 2,3,7,8-tetrachlorodibenzodioxine [PMID 18343893, 22574217]; 3,4-dihydroxybenzaldehyde [PMID 29732668]; 4-hydroxycoumarin [PMID 33989593]; Arsenic Trioxide [PMID 20458559]; Bisphenol B [PMID 34186270]; CGP 52608 [PMID 28238834]; Cuprizon [PMID 34122009]; Glucose [PMID 19833897]; L-methionine [PMID 22138271]; Resveratrol [PMID 22917016]; Rosiglitazone [PMID 22917016]; all-trans-retinoic acid [PMID 33167477]; aminoguanidine [PMID 33930484]; arsenite(3-) [PMID 32406909]; benzo[a]pyrene [PMID 22138271, 27901495]; bisphenol A [PMID 29275510, 30903817, 33376534, 35598803, 37567409]; cadmium dichloride [PMID 37336463]; chloropicrin [PMID 26352163]; copper(II) oxide [PMID 25470785]; copper(II) sulfate [PMID 19549813]; curcumin [PMID 18946510]; cyclosporin A [PMID 19770486, 25562108]; desferrioxamine B [PMID 19515424]; dicrotophos [PMID 28302478].
GLO1 is affected by diuron [PMID 35967413]; enzyme inhibitor [PMID 23301498]; ferric ammonium citrate [PMID 19515424]; galangin [PMID 29113808]; haloperidol [PMID 34122009]; ivermectin [PMID 32959892]; methylglyoxal [PMID 22917016, 25933243, 30447388, 33930484, 37431083]; monascin [PMID 23954466]; okadaic acid [PMID 19397276]; pterostilbene [PMID 33930484]; quercetin [PMID 17292933]; silicon dioxide [PMID 19679115]; sodium arsenite [PMID 21925251, 29732668]; sulforaphane [PMID 25933243]; temozolomide [PMID 31758290]; troglitazone [PMID 11719831, 12572858, 16085563]; uranium atom [PMID 15672453]; valproic acid [PMID 25979313]; vanillin [PMID 37336463].
GLO1 is in a complex with G3BP1; RORA.